Organism: Homo sapiens

Regulation collected from pathway and interaction resources:
CDK1 (Cyclin-dependent kinase 1) acts on [this gene product] [KEGG-MEDICUS, PhosphoSite, REACH, Sparser; PMID 21498573, 30626720, 24934155, 30576375]
ATR (Serine/threonine-protein kinase ATR) acts on [this gene product] [SPIKE; PMID 18077418]
Signalling regulators without a cited paper, each activates [this gene product]: AURKB [KEGG-MEDICUS, Wang]
Signalling regulators without a cited paper, each acts on [this gene product]: PLK1 [KEGG-MEDICUS, PhosphoSite]
Phosphorylation at Thr1415 by CDK1 [PhosphoSite, REACH, Sparser; PMID 24934155, 30576375]
Phosphorylation at Ser1419 by PLK1 [PhosphoSite]
Binding partners, no direction known: NCAPH2 [HINT, IntAct, SPIKE; PMID 17268547, 26496610, 33961781]; PRSS23 [HPRD, SPIKE; PMID 16169070]; SMC4 [HINT, Wang; PMID 26496610, 29028794]

Intercellular roles and location: intracellular

Target: NCAPD3
Identifier: P42695
Protein name: Condensin-2 complex subunit D3